# LMO2
Organism: Homo sapiens
Identifier: P25791
Protein name: Rhombotin-2

Regulation collected from pathway and interaction resources:
1. CTNNB1 (Catenin beta-1) induces transcription of LMO2 [TFactS; PMID 12782598, 15592430]
2. ETS1 (Protein C-ets-1) induces transcription of LMO2 [ARACNe-GTEx, ExTRI, NTNU.Curated, PAZAR, DoRothEA confidence D; PMID 15893977, 15994290]
3. E2F4 (Transcription factor E2F4) regulates transcription of LMO2 [HTRIdb; PMID 17531812]
4. ERG (Transcriptional regulator ERG) induces transcription of LMO2 [ExTRI, NTNU.Curated; PMID 20676125]
5. FOXP3 (Forkhead box protein P3) regulates transcription of LMO2 [HTRIdb; PMID 20554955]
6. MYB (Transcriptional activator Myb) induces transcription of LMO2 [DoRothEA-A, ExTRI, HTRI, HTRIdb, TRRUST, DoRothEA confidence A; PMID 20686118]
7. MYCN (N-myc proto-oncogene protein) induces transcription of LMO2 [NTNU.Curated; PMID 23554972]
8. PRDM1 (PR domain zinc finger protein 1) represses transcription of LMO2 [TRRUST, DoRothEA confidence D; PMID 21722313]
9. RUNX1 (Runt-related transcription factor 1) regulates transcription of LMO2 [PAZAR, ReMap, DoRothEA confidence B; PMID 20019798]
10. TAL1 (T-cell acute lymphocytic leukemia protein 1) induces transcription of LMO2 [ARACNe-GTEx, ExTRI, PAZAR, Pavlidis2021, ReMap, DoRothEA confidence B; PMID 19171877]
11. hsa-miR-223-3p targets the mRNA of LMO2 [miR2Disease, miRTarBase, miRecords; PMID 19278969, 28303002, 19017354]
12. Binding partners, no direction known: ABI2 [HuRI, IntAct; PMID 25416956, 29892012]; AFDN [DOMINO, HPRD, SPIKE; PMID 12067721]; DAZAP2 [HPRD, SPIKE; PMID 16189514, 16713569]; DRAP1 [HuRI, IntAct; PMID 21516116, 25416956]; EHMT2 [HPRD, SPIKE; PMID 16189514]; GATA1 [HINT, HPRD, Lit-BM-17, SPIKE; PMID 7568177, 9209374, 16189514]; GATA3 [HPRD, InnateDB, SPIKE; PMID 9819382, 9020185, 16189514]; HNRNPM [HuRI, IntAct; PMID 21988832, 25416956]; ISL1 [HPRD, SPIKE; PMID 9452425, 16189514]; KDM5A [HPRD, Lit-BM-17; PMID 9129143]; LDB1 [HINT, HPRD, HuRI, IntAct, Lit-BM-17; PMID 21076045, 23831025, 33961781, 12727888, 9391090, 21988832, 25416956, 32296183, 17437998]; LMO2 [BioGRID, HINT, HuRI; PMID 7731680, 21076045, 24407558]; MAPRE1 [HuRI, IntAct; PMID 25416956]; MAPRE2 [HINT, HPRD, HuRI, IntAct, SPIKE; PMID 33961781, 16189514, 25416956, 31515488, 32296183]; MAPRE3 [HPRD, HuRI, IntAct, SPIKE; PMID 16189514, 21516116, 25416956]; NHLH1 [HPRD, SPIKE; PMID 12878195, 16189514]; POLR2G [HINT, HuRI, IntAct; PMID 33961781, 32296183]; PRKG1 [HuRI, IntAct; PMID 25416956, 31515488]; RBBP8 [HPRD, SPIKE; PMID 11751867, 16189514]; RELA [InnateDB, Lit-BM-17; PMID 21988832]; RLIM [DOMINO, HPRD, SPIKE; PMID 11882901, 10431247, 16189514]; SAXO1 [HuRI, IntAct; PMID 25416956, 31515488]; SMUG1 [HuRI, IntAct; PMID 32296183]; STAT1 [HPRD, SPIKE; PMID 16189514]; TAL2 [HINT, HPRD; PMID 7957052]; TLE5 [HuRI, InnateDB; PMID 25416956]; ZNF24 [HuRI, IntAct; PMID 25416956, 31515488]

Intercellular roles and location: intracellular